L-methionine biosynthesis via salvage pathway in Botrytis cinerea (strain B05.10) (Noble rot fungus) (Botryotinia fuckeliana)

Class: Amino-acid biosynthesis

Sub-pathway: L-methionine from S-methyl-5-thio-alpha-D-ribose 1-phosphate
Step 1 of 6: Methylthioribose-1-phosphate isomerase, gene mri1, UniProt A6RHT9, EC 5.3.1.23
  5-(methylsulfanyl)-alpha-D-ribose 1-phosphate = 5-(methylsulfanyl)-D-ribulose 1-phosphate [RHEA:19989]
  Location: Cytoplasm. Nucleus
  Function: Catalyzes the interconversion of methylthioribose-1-phosphate (MTR-1-P) into methylthioribulose-1-phosphate (MTRu-1-P).
  Evidence for the pathway: by sequence model
Step 2 of 6: Methylthioribulose-1-phosphate dehydratase, gene mde1, UniProt A6RI12, EC 4.2.1.109
  5-(methylsulfanyl)-D-ribulose 1-phosphate = 5-methylsulfanyl-2,3-dioxopentyl phosphate + H2O [RHEA:15549]
  Cofactors: Zn(2+)
  Location: Cytoplasm
  Evidence for the pathway: by sequence model
Step 3 of 6: Enolase-phosphatase E1, gene utr4, UniProt A6SRT0, EC 3.1.3.77
  5-methylsulfanyl-2,3-dioxopentyl phosphate + H2O = 1,2-dihydroxy-5-(methylsulfanyl)pent-1-en-3-one + phosphate [RHEA:21700]
  Cofactors: Mg(2+)
  Location: Cytoplasm. Nucleus
  Evidence for the pathway: by sequence model
Step 4 of 6: Enolase-phosphatase E1, gene utr4, UniProt A6SRT0, EC 3.1.3.77
  5-methylsulfanyl-2,3-dioxopentyl phosphate + H2O = 1,2-dihydroxy-5-(methylsulfanyl)pent-1-en-3-one + phosphate [RHEA:21700]
  Cofactors: Mg(2+)
  Location: Cytoplasm. Nucleus
  Evidence for the pathway: by sequence model
